One subsystem of OptFlux repository model iCyh755, a genome-scale metabolic model of an organism that the file does not name: 6 reactions and 9 genes.
The model file names no subsystems; reactions are grouped by the subsystem or pathway that their identifiers have in BiGG, VMH, KEGG or MetaCyc, so a group may be only a fragment of its pathway.

- H2O + CO2 + D-Ribulose 1,5-bisphosphate <-> 2 H+ + 2 3-Phosphoglycerate in the carboxysome. D-Ribulose 1,5-bisphosphate carboxy-lyase (dimerizing) (EC 4.1.1.39), encoded by (Cyan8802_1628) and (Cyan8802_1630).
- ATP + D-Ribulose5-phosphate -> H+ + ADP + D-Ribulose 1,5-bisphosphate in the cytosol. ATP:D-ribulose-5-phosphate 1-phosphotransferase (EC 2.7.1.19), encoded by Cyan8802_3980.
- Sedoheptulose 1,7-bisphosphate <-> Glycerone-phosphate + D-Erythrose4-phosphate in the cytosol. Sedoheptulose 1,7-bisphosphate D-glyceraldehyde-3-phosphate-lyase (EC 4.1.2.13), encoded by Cyan8802_0994.
- D-fructose-6-phosphate + Glyceraldehyde3-phosphate <-> D-Erythrose4-phosphate + D-Xylulose5-phosphate in the cytosol. D-Fructose 6-phosphate:D-glyceraldehyde-3-phosphate glycolaldehyde (EC 2.2.1.1), encoded by Cyan8802_0870.
- H2O + Sedoheptulose 1,7-bisphosphate -> Phosphate + Sedoheptulose7-phosphate in the cytosol. Sedoheptulose 1,7-bisphosphate 1-phosphohydrolase (EC 3.1.3.37), encoded by (Cyan8802_0441) or (Cyan8802_2468).
- Phosphate + D-fructose-6-phosphate -> H2O + D-Erythrose4-phosphate + Acetylphosphate in the cytosol. D-Fructose-6-phosphate D-erythrose-4-phosphate-lyase (EC 4.1.2.22), encoded by Cyan8802_1694 or Cyan8802_3603.

Subsystem: Carbon fixation in photosynthetic organisms